propanoyl-CoA:acetyl-CoA C-acyltransferase
KEGG reaction R04811
Also called: 3alpha,7alpha-dihydroxy-5beta-cholanoyl-CoA:propanoyl-CoA; C-acyltransferase

[Equation]
Propanoyl-CoA + Chenodeoxycholoyl-CoA <=> CoA + 3alpha,7alpha-Dihydroxy-5beta-24-oxocholestanoyl-CoA

[Compounds]
  CoA (C00010, C21H36N7O16P3S)
  Propanoyl-CoA (C00100, C24H40N7O17P3S)
  Chenodeoxycholoyl-CoA (C05337, C45H74N7O19P3S)
  3alpha,7alpha-Dihydroxy-5beta-24-oxocholestanoyl-CoA (C05449, C48H78N7O20P3S)

[Substrate-product pairs]
  CoA / Chenodeoxycholoyl-CoA (RC00004)
  Propanoyl-CoA / 3alpha,7alpha-Dihydroxy-5beta-24-oxocholestanoyl-CoA (RC00405)
  Chenodeoxycholoyl-CoA / 3alpha,7alpha-Dihydroxy-5beta-24-oxocholestanoyl-CoA (RC02725)

[Pathways]
  Primary bile acid biosynthesis (map00120)
  Metabolic pathways (map01100)

[Modules]
  Bile acid biosynthesis, cholesterol => cholate/chenodeoxycholate (M00104)
  beta-Oxidation, peroxisome, tri/dihydroxycholestanoyl-CoA => choloyl/chenodeoxycholoyl-CoA (M00862)

[Enzymes]
  propanoyl-CoA C-acyltransferase (EC 2.3.1.176)

[Orthologs]
  sterol carrier protein 2 (SCP2, SCPX, K08764): human SCP2
